MOZ2 histone acetyltransferase complex
Organism: Mus musculus
Complex Portal accession: CPX-801
Also called: Brl:Ing5:Kat6a:Meaf6 complex; Brd1:Ing5:Kat6a:Cenp-28 complex; Brd1:Ing5:Kat6a:Eaf6 complex; Brd1:Ing5:Moz:Meaf6 complex; Brd1:Ing5:Myst3:Meaf6 complex; Brd1:Ing5:Runxbp2:Meaf6 complex; Brd1:Ing5:Znf220:Meaf6 complex; MOZ HAT complex; Brpf2:Ing5:Kat6a:Meaf6 complex

Regulates chromatin modification and structure via histone acetylation. The MOZ2 complex is a histone H4-specific acetyltransferase which acetylates free histones H3, H4, H2A and H2B and has been shown to control expression of HOX genes. The complex is a strong co-activator of the RUNX transcription factors, the master regulators of hematopoiesis and is required for the development and maintenance of hematopoietic stem cells.

Properties: The Brd1 subunit acts as a scaffold protein for this complex. The Ing5 subunit has a PHD-type zinc finger that mediates binding to histone H3 methylated at lysine 4 (H3K4me3), which appears to stimulate the activity of this complex. Histone acetylation by Kat6a increases the affinity of the MOZ HAT complex for chromatin through binding of the Brd1 bromodomain and Kat6a PHD12 to the acetyllysine modifications, thus creating a positive feedback loop, increasing acetylation of chromatin and up-regulating gene expression.

Gene Ontology: MOZ/MORF histone acetyltransferase complex (GO:0070776); histone acetyltransferase activity (GO:0004402); regulation of transcription, DNA-templated (GO:0006355); nucleus (GO:0005634); regulation of hemopoiesis (GO:1903706); regulation of developmental process (GO:0050793)

Components:
1. Brd1 (Bromodomain-containing protein 1, UniProt G5E8P1)
2. Meaf6 (Chromatin modification-related protein MEAF6, UniProt Q2VPQ9)
3. Kat6a (Histone acetyltransferase KAT6A, UniProt Q8BZ21)
4. Ing5 (Inhibitor of growth protein 5, UniProt Q9D8Y8)

EC: 2.3.1.48
Evidence: biological system reconstruction evidence based on inference from background scientific knowledge used in manual assertion (ECO:0005547)